Bergapten <=> Bergamottin
KEGG reaction R12882

## Equation
Bergapten <=> Bergamottin

## Compounds
- Bergapten (C01557, C12H8O4)
- Bergamottin (C22152, C21H22O4)

## Pathways
- Biosynthesis of various plant secondary metabolites (map00999)
- Biosynthesis of secondary metabolites (map01110)

## Comment
- unclear reaction

## References
- Hung WL et al. Chemistry and health effects of furanocoumarins in grapefruit. J Food Drug Anal 25:71-83 (2017) PMID:28911545
